Microtubules;Primary cilium;Vesicles
Organism: Homo sapiens
Source: HPA subcellular, main location

Members (4):
1. PIK3R4, PINLYP, RPGRIP1, ZC4H2